Text mining of the figure suggests these Homo sapiens genes: IFIT2, HERC6, DDX60, IFIT1, ZCCHC2, SIGLEC1, EIF2AK2, MX1, USP18, OASL, IFIH1, EPSTI1, IFIT5, HERC5, IFIT3, IFI6, XAF1, CMPK2, RSAD2, OAS1, OAS3, OAS2, PARP12

Caption: Characterization of network connectivity between highly expressed interferon (IFN) response genes. As shown by the lines connecting individual genes, a network of highly correlated genes is expressed in the systemic lupus erythematosus (SLE) cohorts, the majority of which have been identified previously as IFN response genes. There is, however, substantially greater complexity of the IFN network than has been previously described (for additional information, see Patients and Methods, and Supplementary Material, available on the Arthritis & Rheumatology web site at http://onlinelibrary.wiley.com/doi/10.1002/art.39950/abstract). Briefly, the Weighted correlation network analysis module (“Yellow module”) containing this network is correlated with all 3 clinical end points: (IFN signature [ρ = 0.90, P < 2 × 10−308], Safety of Estrogens in Lupus Erythematosus National Assessment version of the SLE Disease Activity Index [ρ = 0.22, P = 5 × 10−21], anti‐DNA activity [ρ = 0.32, P = 4 × 10−43]) (see Supplementary Figure 2 and Supplementary Table 3, available on the Arthritis & Rheumatology web site at http://onlinelibrary.wiley.com/doi/10.1002/art.39950/abstract) and is enriched for the MetaCore‐defined SLE disease pathway (P = 1.14 × 10−32 by hypergeometric test) and the gene ontology (GO) “response to type I interferon” gene set (GO:0034340 [P = 6.60 × 10−36]) (see Supplementary Figure 1, available on the Arthritis & Rheumatology web site at http://onlinelibrary.wiley.com/doi/10.1002/art.39950/abstract).
Paper: Gene Expression and Pharmacodynamic Changes in 1,760 Systemic Lupus Erythematosus Patients From Two Phase III Trials of BAFF Blockade With Tabalumab. Robert W. Hoffman, et al. Arthritis Rheumatol. 2017 Mar;69(3):643-654. PMC6585752, F2
Pathway figure: Characterization of network connectivity between highly expressed interferon (IFN) response genes
